Automatic matches of the figure's words to Homo sapiens gene names (unchecked): OMP

Caption: a Biotic 5’-aa-AMP synthesis pathway. b Prebiotic N-aa-AMP synthesis pathway in alkaline aqueous solutions. c Prebiotic N-aa-AMP synthesis pathway under radiation with forsterite assistance
Paper: Space ionizing radiation triggers the formation of peptides and organophosphates on olivine surfaces. Ruiwen Ding, et al. Nat Commun. 2026;17(NA). PMC13057002, F4
Pathway figure: Biotic and prebiotic pathways for aminoacyl-adenylate synthesis
